MNXR163464: protoheme,donor:oxygen oxidoreductase (mycobilin-producing)

Reaction: 3 Reduced acceptor (MNXM1102419) + heme b (MNXM249) + 3 O2 (MNXM735438) = Fe(2+) (MNXM1370983) + mycobilin b (MNXM570949) + 3 Acceptor (MNXM8975) + 3 H2O (WATER)
Not balanced or not checked.
Compounds:
- Reduced acceptor (MNXM1102419; keggC:C00030)
- heme b (MNXM249; chebi:60344), C34H30FeN4O4, charge -2, SMILES C=CC1=C(C)C2=CC3=C(C=C)C(C)=C4C=C5C(C)=C(CCC(=O)[O-])C6=[N+]5[Fe-2]5(N7C(=CC1=[N+]25)C(C)=C(CCC(=O)[O-])C7=C6)N43
- O2 (MNXM735438; chebi:15379), O2, charge 0, SMILES O=O
- Fe(2+) (MNXM1370983; chebi:29033), Fe, charge 2, SMILES [Fe+2]
- mycobilin b (MNXM570949; chebi:136508), C34H32N4O7, charge -2, SMILES C=CC1=C(C=O)NC(C(=O)C2=N/C(=C\C3=C(CCC(=O)[O-])C(C)=C(/C=C4\NC(=O)C(C)=C4C=C)N3)C(CCC(=O)[O-])=C2C)=C1C
- Acceptor (MNXM8975; keggC:C00028)
- H2O (WATER; mnx:WATER), H2O, charge 0, SMILES [H]O[H]
EC numbers: 1.14.99.57 (heme oxygenase (mycobilin-producing))

The same reaction in each source database:
- KEGG R11742 (protoheme,donor:oxygen oxidoreductase (mycobilin-producing)): Heme + 3 Reduced acceptor + 3 Oxygen <=> Mycobilin b + Fe2+ + 3 Acceptor + 3 H2O
